Organism: Yersinia pestis (strain Pestoides F)

Sub-pathway: CoA from (R)-pantothenate
Step 1 of 5: Pantothenate kinase, gene coaA (YPDSF_3379), UniProt A4TR20, EC 2.7.1.33
  (R)-pantothenate + ATP = (R)-4'-phosphopantothenate + ADP + H(+) [RHEA:16373]
  Location: Cytoplasm
  Evidence for the pathway: by sequence model
Step 4 of 5: Phosphopantetheine adenylyltransferase, gene coaD (YPDSF_3852), UniProt A4TSD3, EC 2.7.7.3
  (R)-4'-phosphopantetheine + ATP + H(+) = 3'-dephospho-CoA + diphosphate [RHEA:19801]
  Cofactors: Mg(2+)
  Location: Cytoplasm
  Evidence for the pathway: by sequence model

Pathway: coenzyme A biosynthesis (cofactor biosynthesis) in Yersinia pestis (strain Pestoides F).
